MNXR193801: transport of succinoglycan repeat unit

Reaction: PMF (MNXM01) [side 1] + 4,6-pyruvoyl-beta-D-Glc-(1->3)-6-O-succinoyl-beta-D-Glc-(1->3)-beta-D-Glc-(1->6)-beta-D-Glc-(1->6)-beta-D-Glc-(1->4)-6-O-acetyl-beta-D-Glc-(1->4)-beta-D-Glc-(1->3)-alpha-D-Gal-PP-Und (MNXM1132313) [side 2] = PMF (MNXM01) [side 2] + 4,6-pyruvoyl-beta-D-Glc-(1->3)-6-O-succinoyl-beta-D-Glc-(1->3)-beta-D-Glc-(1->6)-beta-D-Glc-(1->6)-beta-D-Glc-(1->4)-6-O-acetyl-beta-D-Glc-(1->4)-beta-D-Glc-(1->3)-alpha-D-Gal-PP-Und (MNXM1132313) [side 1]
Mass and charge balanced. Transport between compartments.

The same reaction in each source database:
- MetaCyc RXN-22296 (transport of succinoglycan repeat unit): 4,6-pyruvoyl-beta-D-Glc-(1->3)-6-O-succinoyl-beta-D-Glc-(1->3)-beta-D-Glc-(1->6)-beta-D-Glc-(1->6)-beta-D-Glc-(1->4)-6-O-acetyl-beta-D-Glc-(1->4)-beta-D-Glc-(1->3)-alpha-D-Gal-PP-Und [inside] + H+ [outside] => 4,6-pyruvoyl-beta-D-Glc-(1->3)-6-O-succinoyl-beta-D-Glc-(1->3)-beta-D-Glc-(1->6)-beta-D-Glc-(1->6)-beta-D-Glc-(1->4)-6-O-acetyl-beta-D-Glc-(1->4)-beta-D-Glc-(1->3)-alpha-D-Gal-PP-Und [outside] + H+ [inside]
